Organism: Homo sapiens
Source: TRRUST v2
Content: regulatory links found by sentence-based text mining and checked by hand

Targets, direction not stated (2):
- CCL2 (C-C motif chemokine ligand 2): PMID 19426980
- PRL (prolactin): PMID 20411477

Transcription factor: PREB (prolactin regulatory element binding)
